Organism: Mus musculus

Receptors in cell-cell communication lists:
Il10ra (Interleukin-10 receptor subunit alpha): listed by Baccin 2020, Cain 2020, CellTalkDB, ConnectomeDB2025, NicheNet v1, OmniPath ligrecextra, Skelly 2018, Yuzwa 2016; stimulation; Interleukin; secreted ligand; curators' verdict: not expressed; PMID 12974481, 10231374, 11485736, 11717514, 7759550, 8248239, 20462497, 12513909, 8897595, 17145710, 11591769, 21071413, 15837194, 10788470, 9568901, 33737461, 8120391, 19161426, 26260587, 17208301, 23331499, 10347215
Il10rb (Interleukin-10 receptor subunit beta): listed by Baccin 2020, Cain 2020, CellTalkDB, ConnectomeDB2025, Ding 2016, NicheNet v1, Yuzwa 2016; inferred from the human pair; Interleukin; secreted ligand; curators' verdict: not expressed; PMID 9312047, 12974481, 11485736
Ifnar2 (Interferon alpha/beta receptor 2): listed by NicheNet v1, Yuzwa 2016; predicted
Il10ra+Il10rb: listed by CellChatDB v2, LIANA mouse consensus; [this ligand] signalling; secreted signaling; KEGG: mmu04060
Cd27 (CD27 antigen): listed by LIANA mouse consensus
Cd28 (T-cell-specific surface glycoprotein CD28): listed by NicheNet v1; predicted
Cd70 (CD70 antigen): listed by LIANA mouse consensus
Ifnlr1 (Interferon lambda receptor 1): listed by LIANA mouse consensus
Il22ra1 (Interleukin-22 receptor subunit alpha-1): listed by NicheNet v1; predicted
Q8VHM7: listed by OmniPath ligrecextra; stimulation; PMID 20462497, 12513909, 9312047, 11485736, 12974481, 11035029, 33737461, 17208301, 23331499, 10347215

Ligand: Il10
Protein name: Interleukin-10